9-tetradecenoic acid
Mus musculus, Comparative Toxicogenomics Database, MeSH C054211

Effects on cell and tissue processes:
- [3,4,5,3',4'-pentachlorobiphenyl affects fatty acid metabolic process] which results in increased abundance of 9-tetradecenoic acid, in Liver (PMID 39197524)
- [Diquat affects fatty acid metabolic process] which results in increased abundance of 9-tetradecenoic acid, in Kidney (PMID 36851058)
- [Palm Oil affects fatty acid metabolic process] which results in increased abundance of 9-tetradecenoic acid, in Liver (PMID 39197524)
- [[Palm Oil analog co-treated with 3,4,5,3',4'-pentachlorobiphenyl] affects fatty acid metabolic process] which results in increased abundance of 9-tetradecenoic acid, in Liver (PMID 39197524)
- [[Palm Oil co-treated with 3,4,5,3',4'-pentachlorobiphenyl] affects fatty acid metabolic process] which results in increased abundance of 9-tetradecenoic acid, in Liver (PMID 39197524)
